MNXR200475: acetyl-CoA C-acyltransferase

Reaction: acetyl-CoA + 3-phenylpropanoyl-CoA = 3-oxo-5-phenylpentanoyl-CoA + CoA
Mass and charge balanced.
Compounds:
- acetyl-CoA (MNXM1104266; chebi:57288), C23H34N7O17P3S, charge -4, SMILES CC(=O)SCCNC(=O)CCNC(=O)[C@H](O)C(C)(C)COP(=O)([O-])OP(=O)([O-])OC[C@H]1O[C@@H](N2C=NC3=C2N=CN=C3N)[C@H](O)[C@@H]1OP(=O)([O-])[O-]
- 3-phenylpropanoyl-CoA (MNXM8128; chebi:85676), C30H40N7O17P3S, charge -4, SMILES CC(C)(COP(=O)([O-])OP(=O)([O-])OC[C@H]1O[C@@H](N2C=NC3=C2N=CN=C3N)[C@H](O)[C@@H]1OP(=O)([O-])[O-])[C@@H](O)C(=O)NCCC(=O)NCCSC(=O)CCC1=CC=CC=C1
- 3-oxo-5-phenylpentanoyl-CoA (MNXM1560116; metacycM:CPD-26558), C32H42N7O18P3S, charge -4, SMILES CC(C)(COP(=O)([O-])OP(=O)([O-])OC[C@H]1O[C@@H](N2C=NC3=C2N=CN=C3N)[C@H](O)[C@@H]1OP(=O)([O-])[O-])[C@@H](O)C(=O)NCCC(=O)NCCSC(=O)CC(=O)CCC1=CC=CC=C1
- CoA (MNXM727276; chebi:57287), C21H32N7O16P3S, charge -4, SMILES CC(C)(COP(=O)([O-])OP(=O)([O-])OC[C@H]1O[C@@H](N2C=NC3=C2N=CN=C3N)[C@H](O)[C@@H]1OP(=O)([O-])[O-])[C@@H](O)C(=O)NCCC(=O)NCCS
EC numbers: 2.3.1.16 (acetyl-CoA C-acyltransferase)

The same reaction in each source database:
- MetaCyc RXN-24014: acetyl-CoA + 3-phenylpropanoyl-CoA <=> coenzyme A + 3-oxo-5-phenylpentanoyl-CoA
